Organism: Homo sapiens

Regulation collected from pathway and interaction resources:
- AR (Androgen receptor) regulates transcription of [this gene product] [HTRIdb; PMID 20610535]
- FOXP3 (Forkhead box protein P3) regulates transcription of [this gene product] [HTRIdb; PMID 20554955]
- SP1 (Transcription factor Sp1) induces transcription of [this gene product] [ExTRI, NTNU.Curated; PMID 21233218]
- Binding partners, no direction known: [this gene product] [DIP, HINT, IntAct; PMID 25684574]

Intercellular roles and location: intracellular, receptor

Target: NAPEPLD
Identifier: Q6IQ20
Protein name: N-acyl-phosphatidylethanolamine-hydrolyzing phospholipase D